aliphatic aldoxime dehydratase
EC 4.8.1.2
Class: Lyases > Nitrogen-oxygen lyases > Hydro-lyases
Systematic name: aliphatic aldoxime hydro-lyase (aliphatic-nitrile-forming)
Also called: OxdA; aliphatic aldoxime hydro-lyase

## Reaction
- an aliphatic aldoxime = an aliphatic nitrile + H2O

## Reactions in KEGG
- Aliphatic aldoxime <=> Aliphatic nitrile + H2O (R02827)

## Substrates
- aliphatic aldoxime

## Products
- aliphatic nitrile; H2O

## Comment
- The enzyme from Pseudomonas chlororaphis contains Ca2+ and protoheme IX, the iron of which must be in the form iron(II) for activity. The enzyme exhibits a strong preference for aliphatic aldoximes, such as butyraldoxime and acetaldoxime, over aromatic aldoximes, such as pyridine-2-aldoxime, which is a poor substrate. No activity was found with the aromatic aldoximes benzaldoxime and pyridine-4-aldoxime.

## Orthologs
- aliphatic aldoxime dehydratase (oxdA, K13028)

## History
- EC 4.8.1.2 created 2004 as EC 4.99.1.5, transferred 2021 to EC 4.8.1.2

## References
- Oinuma K et al. Novel aldoxime dehydratase involved in carbon-nitrogen triple bond synthesis of Pseudomonas chlororaphis B23. Sequencing, gene expression, purification, and characterization. J Biol Chem 278:29600-8 (2003) PMID:12773527
- Xie SX et al. A gene cluster responsible for alkylaldoxime metabolism coexisting with nitrile hydratase and amidase in Rhodococcus globerulus A-4. Biochemistry 42:12056-66 (2003) PMID:14556637
- Kato Y et al. Aldoxime dehydratase co-existing with nitrile hydratase and amidase in the iron-type nitrile hydratase-producer Rhodococcus sp. N-771. J Biosci Bioeng 97:250-9 (2004) PMID:16233624
